Curcumin
Macaca mulatta, Comparative Toxicogenomics Database, MeSH D003474

Effects on cell and tissue processes:
- Curcumin results in decreased cellular metabolic process, in Hepatocytes, Cells, Cultured (PMID 34509578)
